Pathway: peptidoglycan biosynthesis
Organism: Syntrophotalea carbinolica (strain DSM 2380 / NBRC 103641 / GraBd1) (Pelobacter carbinolicus)

Class: Cell wall biogenesis

Member: D-alanine--D-alanine ligase, gene ddl (Pcar_2199), UniProt Q3A2G9, EC 6.3.2.4
  2 D-alanine + ATP = D-alanyl-D-alanine + ADP + phosphate + H(+) [RHEA:11224]
  Cofactors: Mg(2+), Mn(2+)
  Location: Cytoplasm
  Function: Cell wall formation.
  Evidence for the pathway: by sequence model
Member: Phospho-N-acetylmuramoyl-pentapeptide-transferase, gene mraY (Pcar_2205), UniProt Q3A2G3, EC 2.7.8.13
  UDP-N-acetyl-alpha-D-muramoyl-L-alanyl-gamma-D-glutamyl-meso-2,6-diaminopimeloyl-D-alanyl-D-alanine + di-trans,octa-cis-undecaprenyl phosphate = di-trans,octa-cis-undecaprenyl diphospho-N-acetyl-alpha-D-muramoyl-L-alanyl-D-glutamyl-meso-2,6-diaminopimeloyl-D-alanyl-D-alanine + UMP [RHEA:28386]
  Cofactors: Mg(2+)
  Location: Cell inner membrane; Multi-pass membrane protein
  Function: Catalyzes the initial step of the lipid cycle reactions in the biosynthesis of the cell wall peptidoglycan: transfers peptidoglycan precursor phospho-MurNAc-pentapeptide from UDP-MurNAc-pentapeptide onto the lipid carrier undecaprenyl phosphate, yielding undecaprenyl-pyrophosphoryl-MurNAc-pentapeptide, known as lipid I.
  Evidence for the pathway: by sequence model
Member: UDP-N-acetylglucosamine 1-carboxyvinyltransferase, gene murA (Pcar_2690), UniProt Q3A131, EC 2.5.1.7
  phosphoenolpyruvate + UDP-N-acetyl-alpha-D-glucosamine = UDP-N-acetyl-3-O-(1-carboxyvinyl)-alpha-D-glucosamine + phosphate [RHEA:18681]
  Location: Cytoplasm
  Evidence for the pathway: by sequence model
Member: UDP-N-acetylenolpyruvoylglucosamine reductase, gene murB (Pcar_2200), UniProt Q3A2G8, EC 1.3.1.98
  UDP-N-acetyl-alpha-D-muramate + NADP(+) = UDP-N-acetyl-3-O-(1-carboxyvinyl)-alpha-D-glucosamine + NADPH + H(+) [RHEA:12248]
  Cofactors: FAD
  Location: Cytoplasm
  Function: Cell wall formation.
  Evidence for the pathway: by sequence model
Member: UDP-N-acetylmuramate--L-alanine ligase, gene murC (Pcar_2201), UniProt Q3A2G7, EC 6.3.2.8
  UDP-N-acetyl-alpha-D-muramate + L-alanine + ATP = UDP-N-acetyl-alpha-D-muramoyl-L-alanine + ADP + phosphate + H(+) [RHEA:23372]
  Location: Cytoplasm
  Function: Cell wall formation.
  Evidence for the pathway: by sequence model
Member: UDP-N-acetylmuramoylalanine--D-glutamate ligase, gene murD (Pcar_2204), UniProt Q3A2G4, EC 6.3.2.9
  UDP-N-acetyl-alpha-D-muramoyl-L-alanine + D-glutamate + ATP = UDP-N-acetyl-alpha-D-muramoyl-L-alanyl-D-glutamate + ADP + phosphate + H(+) [RHEA:16429]
  Location: Cytoplasm
  Evidence for the pathway: by sequence model
Member: UDP-N-acetylglucosamine--N-acetylmuramyl-(pentapeptide) pyrophosphoryl-undecaprenol N-acetylglucosamine transferase, gene murG (Pcar_2202), UniProt Q3A2G6, EC 2.4.1.227
  di-trans,octa-cis-undecaprenyl diphospho-N-acetyl-alpha-D-muramoyl-L-alanyl-D-glutamyl-meso-2,6-diaminopimeloyl-D-alanyl-D-alanine + UDP-N-acetyl-alpha-D-glucosamine = di-trans,octa-cis-undecaprenyl diphospho-[N-acetyl-alpha-D-glucosaminyl-(1->4)]-N-acetyl-alpha-D-muramoyl-L-alanyl-D-glutamyl-meso-2,6-diaminopimeloyl-D-alanyl-D-alanine + UDP + H(+) [RHEA:31227]
  Location: Cell inner membrane; Peripheral membrane protein; Cytoplasmic side
  Evidence for the pathway: by sequence model
